Organism: Homo sapiens

Complexes listed under this subunit:
1. Androsterone_byHSD17B6: [this subunit] [CellChatDB, CellPhoneDB]

Subunit: HSD17B6